D-2-hydroxyacid dehydrogenase (NAD+)
EC 1.1.1.345
Class: Oxidoreductases > Acting on the CH-OH group of donors > With NAD+ or NADP+ as acceptor
Systematic name: (R)-2-hydroxycarboxylate:NAD+ oxidoreductase
Also called: LdhA; HdhD; D-2-hydroxyisocaproate dehydrogenase; R-HicDH; D-HicDH; (R)-2-hydroxy-4-methylpentanoate:NAD+ oxidoreductase; (R)-2-hydroxyisocaproate dehydrogenase; D-mandelate dehydrogenase (ambiguous)

## Reaction
- an (R)-2-hydroxycarboxylate + NAD+ = a 2-oxocarboxylate + NADH + H+

## Reactions in KEGG
- (R)-2-Hydroxyacid + NAD+ <=> 2-Oxo acid + NADH + H+ (R10222)

## Substrates
- (R)-2-hydroxycarboxylate; NAD+

## Products
- 2-oxocarboxylate; NADH; H+

## Comment
- The enzymes, characterized from bacteria (Peptoclostridium difficile, Enterococcus faecalis and from lactic acid bacteria) prefer substrates with a main chain of 5 carbons (such as 4-methyl-2-oxopentanoate) to those with a shorter chain. It also utilizes phenylpyruvate. The enzyme from the halophilic archaeon Haloferax mediterranei prefers substrates with a main chain of 3-4 carbons (pyruvate and 2-oxobutanoate). cf. EC 1.1.1.272, (D)-2-hydroxyacid dehydrogenase (NADP+).

## History
- EC 1.1.1.345 created 2013

## References
- Dengler U et al. Crystal structure of a ternary complex of D-2-hydroxyisocaproate dehydrogenase from Lactobacillus casei, NAD+ and 2-oxoisocaproate at 1.9 A resolution. J Mol Biol 267:640-60 (1997) PMID:9126843
- Bonete MJ et al. 2-Hydroxyacid dehydrogenase from Haloferax mediterranei, a D-isomer-specific member of the 2-hydroxyacid dehydrogenase family. Biochimie 82:1143-50 (2000) PMID:11120357
- Kim J et al. Characterization of (R)-2-hydroxyisocaproate dehydrogenase and a family III coenzyme A transferase involved in reduction of L-leucine to isocaproate by Clostridium difficile. Appl Environ Microbiol 72:6062-9 (2006) PMID:16957230
- Wada Y et al. A new family of D-2-hydroxyacid dehydrogenases that comprises D-mandelate dehydrogenases and 2-ketopantoate reductases. Biosci Biotechnol Biochem 72:1087-94 (2008) PMID:18391442
- Chambellon E et al. The D-2-hydroxyacid dehydrogenase incorrectly annotated PanE is the sole reduction system for branched-chain 2-keto acids in Lactococcus lactis. J Bacteriol 191:873-81 (2009) PMID:19047348
- Miyanaga A et al. The crystal structure of D-mandelate dehydrogenase reveals its distinct substrate and coenzyme recognition mechanisms from those of 2-ketopantoate reductase. Biochem Biophys Res Commun 439:109-14 (2013) PMID:23954635
